Pathway figure: MAP kinase and inflammatory signaling pathways
Paper: Recent Insights into the Contribution of the Changing Hypertrophic Chondrocyte Phenotype in the Development and Progression of Osteoarthritis. Ellen G. J. Ripmeester, et al. Front Bioeng Biotechnol. 2018;6:18. PMC5867295, F4
Possible Homo sapiens genes, matched automatically to the figure's text: IL16, CD36, SIRT1, SP1, RUNX2, COL10A1, COL2A1, ALPL, MMP13, ADAMTS5, CXCL1

Caption: Overview of the canonical MAP kinase (MAPK) and inflammatory signaling pathways and newly acquired insights into their relation to the development of the osteoarthritic (OA) chondrocyte hypertrophic phenotype. The canonical pathway was updated with recent insights in the role of MAPK and inflammatory signaling in the hypertrophic switch occuring during OA development. In green pro-chondrogenic relations are shown, while pro-hypertrophic relations are depicted in red.
